Text mining of the figure suggests these Homo sapiens genes: PTEN, PDK1, AKT1, SIK2, TSC1, RHEB, MYC

Caption: Schematic of the assayed components of the IIS/TOR pathway and their proposed interactions in D. melanogaster. Arrows indicate activation and bar-ended lines indicate inhibition. Dashed lines indicate indirect or uncertain interactions. Mipp2, Tor, REPTOR, and rictor all form components of TOR-C1 and/or TOR-C2 and are not shown separately in the schematic. Adapted from and .
Paper: Genetic Dissection of Nutrition-Induced Plasticity in Insulin/Insulin-Like Growth Factor Signaling and Median Life Span in a Drosophila Multiparent Population. Patrick D. Stanley, et al. Genetics. 2017 Jun;206(2):587-602. PMC5499174, Figure 1
Pathway figure: The assayed components of the IIS/TOR pathway and their proposed interactions in D
